Allodeoxycholate
KEGG compound C17687
Also called: 5alpha-Deoxycholic acid; 3alpha,12alpha-Dihydroxy-5alpha-cholanoic acid

Properties:
* Formula: C24H40O4
* Exact mass: 392.2927
* Mol weight: 392.57

Pathways:
* Secondary bile acid biosynthesis (map00121)

Classification:
* Lipids > ST  Sterol lipids > ST04 Bile acids and derivatives > ST0401 C24 bile acids, alcohols, and derivatives

Cross-references:
* PubChem: 96024028
* ChEBI: 81276
* LIPIDMAPS: LMST04010044
* NIKKAJI: J15.089D
